Disease: Systemic lupus erythematosus
KEGG disease H00080
Category: Immune system disease

Systemic lupus erythematosus (SLE) is a prototypic autoimmune disease characterised by the production of IgG autoantibodies that are specific for self-antigens, such as DNA, nuclear proteins and certain cytoplasmic components, in association with a diverse array of clinical manifestations. The primary pathological findings in patients with SLE are those of inflammation, vasculitis, immune complex deposition, and vasculopathy. Immune complexes comprising autoantibody and self-antigen is deposited particularly in the renal glomeruli and mediate a systemic inflammatory response by activating complement or via Fc{gamma}R-mediated neutrophil and macrophage activation. Activation of complement (C5) leads to injury both through formation of the membrane attack complex (C5b-9) or by generation of the anaphylatoxin and cell activator C5a. Neutrophils and macrophages cause tissue injury by the release of oxidants and proteases. It has been reported that there is a relatively high genetic component behind SLE. The data of family-based studies point toward an oligogenic background, with several susceptibility genes (SLEB) acting on disease expression along with environmental factors.

## Genes
* (SLE) PTPN22 (protein tyrosine phosphatase non-receptor type 22)
* (SLE) FCGR2A (Fc gamma receptor IIa)
* (SLE) FCGR2B (Fc gamma receptor IIb)
* (SLE) CTLA4 (cytotoxic T-lymphocyte associated protein 4)
* (SLE) TREX1 (three prime repair exonuclease 1)
* (SLE) DNASE1 (deoxyribonuclease 1)
* (SLEB1) TLR5 (toll like receptor 5)
* (SLEB9) CR2 (complement C3d receptor 2)
* (SLEB10) IRF5 (interferon regulatory factor 5)
* (SLEB11) STAT4 (signal transducer and activator of transcription 4)
* (SLEB16) DNASE1L3 (deoxyribonuclease 1L3)
* (SLEB17) TLR7 (toll like receptor 7)
* (SLEB18) PLD4 (phospholipase D family member 4)
* HLA-DRB1 (major histocompatibility complex, class II, DR beta 1)
* HLA-DQA1 (major histocompatibility complex, class II, DQ alpha 1)
* HLA-DQB1 (major histocompatibility complex, class II, DQ beta 1)
* C2 (complement C2)
* C4A (complement C4A (Chido/Rodgers blood group))
* TNF (tumor necrosis factor)
* FCGR3A (Fc gamma receptor IIIa)
* FCGR3B (Fc gamma receptor IIIb)
* CRP (C-reactive protein)
* ZNF423 (zinc finger protein 423)

## Pathways
* Toll-like receptor signaling pathway (hsa04620)
* Cytosolic DNA-sensing pathway (hsa04623)
* T cell receptor signaling pathway (hsa04660)

## Networks
* TLR signaling (nt06517)
* CGAS-STING signaling (nt06520)
* TCR/BCR signaling (nt06537)

## Drugs
* Triamcinolone acetonide
* Dexamethasone
* Dexamethasone sodium phosphate
* Hydrocortisone
* Hydrocortisone sodium succinate
* Prednisolone
* Prednisolone sodium phosphate
* Prednisone
* Methylprednisolone
* Methylprednisolone sodium succinate
* Methylprednisolone acetate
* Corticotropin
* Cortisone acetate
* Belimumab
* Anifrolumab
* Hydroxychloroquine sulfate

## Disease pathway maps
* Systemic lupus erythematosus (hsa05322)

## Classification
* Human diseases in ICD-11 classification > 04 Diseases of the immune system > Nonorgan specific systemic autoimmune disorders > 4A40  Lupus erythematosus
* Pathway-based classification of diseases > Immune system > nt06517  TLR signaling
* Pathway-based classification of diseases > Immune system > nt06520  CGAS-STING signaling
* Pathway-based classification of diseases > Immune system > nt06537  TCR/BCR signaling

## Comment
* Autoantigen:
* Double-stranded DNA [CPD:C00434]
* H2A [HSA:474382]
* H2B [HSA:8346]
* H3 [HSA:3020]
* H4 [HSA:8359]
* Ro/SS-A [HSA:6737]
* La/SS-B [HSA:6741]
* Sm-B [HSA:6628]
* Sm-D [HSA:6632]
* NR2A [HSA:2903]
* NR2B [HSA:2904]
* Phosphatidyl-serine [CPD:C02737]
* C1q [HSA:712]

## Cross-references
* ICD-11: 4A40.0
* MeSH: D008180
* OMIM: 152700 601744 610927 612251 612253 614420 301080 621369

## References
* Kyogoku C et al. Genetic association of the R620W polymorphism of protein tyrosine phosphatase PTPN22 with human SLE. Am J Hum Genet 75:504-7 (2004) PMID:15273934 [PTPN22]
* Melki I et al. FcgammaRIIA expression accelerates nephritis and increases platelet activation in systemic lupus erythematosus. Blood 136:2933-2945 (2020) PMID:33331924 [FCGR2A]
* Blank MC et al. Decreased transcription of the human FCGR2B gene mediated by the -343 G/C promoter polymorphism and association with systemic lupus erythematosus. Hum Genet 117:220-7 (2005) PMID:15895258 [FCGR2B]
* Barreto M et al. Evidence for CTLA4 as a susceptibility gene for systemic lupus erythematosus. Eur J Hum Genet 12:620-6 (2004) PMID:15138458 [CTLA4]
* Lee-Kirsch MA et al. Mutations in the gene encoding the 3'-5' DNA exonuclease TREX1 are associated with systemic lupus erythematosus. Nat Genet 39:1065-7 (2007) PMID:17660818 [TREX1]
* Yasutomo K et al. Mutation of DNASE1 in people with systemic lupus erythematosus. Nat Genet 28:313-4 (2001) PMID:11479590 [DNASE1]
* Hawn TR et al. A stop codon polymorphism of Toll-like receptor 5 is associated with resistance to systemic lupus erythematosus. Proc Natl Acad Sci U S A 102:10593-7 (2005) PMID:16027372 [TLR5]
* Wu H et al. Association of a common complement receptor 2 haplotype with increased risk of systemic lupus erythematosus. Proc Natl Acad Sci U S A 104:3961-6 (2007) PMID:17360460 [CR2]
* Graham RR et al. A common haplotype of interferon regulatory factor 5 (IRF5) regulates splicing and expression and is associated with increased risk of systemic lupus erythematosus. Nat Genet 38:550-5 (2006) PMID:16642019 [IRF5]
* Kariuki SN et al. Cutting edge: autoimmune disease risk variant of STAT4 confers increased sensitivity to IFN-alpha in lupus patients in vivo. J Immunol 182:34-8 (2009) PMID:19109131 [STAT4]
* Zervou MI et al. Association of the DNASE1L3 rs35677470 polymorphism with systemic lupus erythematosus, rheumatoid arthritis and systemic sclerosis: Structural biological insights. Mol Med Rep 22:4492-4498 (2020) PMID:33173951 [DNASE1L3]
* Brown GJ et al. TLR7 gain-of-function genetic variation causes human lupus. Nature 605:349-356 (2022) PMID:35477763 [TLR7]
* Wang Q et al. Loss-of-function mutations in PLD4 lead to systemic lupus erythematosus. Nature 10.1038/s41586-025-09513-x (2025) PMID:40931063 [PLD4]
* Mok CC and Lau CS. Pathogenesis of systemic lupus erythematosus. J Clin Pathol 56:481-90 (2003) PMID:12835292 [HLA-DRB1, HLA-DQA1, HLA-DQB1]
* Rahman A and Isenberg DA. Systemic lupus erythematosus. N Engl J Med 358:929-39 (2008) PMID:18305268 [HLA-DRB1, C2, C4A, TNF, FCGR3A, FCGR3B, CRP, ZNF423]
